Spirilloxanthin biosynthesis in Rubrivivax gelatinosus (Rhodocyclus gelatinosus) (Rhodopseudomonas gelatinosa)

Class: Carotenoid biosynthesis

Member: Spheroidene monooxygenase, gene crtA, UniProt Q83YH3, EC 1.14.15.9
  spheroidene + 4 reduced [2Fe-2S]-[ferredoxin] + 2 O2 + 4 H(+) => spheroiden-2-one + 4 oxidized [2Fe-2S]-[ferredoxin] + 3 H2O [RHEA:33027] PMID:19136077
  spirilloxanthin + 4 reduced [2Fe-2S]-[ferredoxin] + 2 O2 + 4 H(+) => 2-oxospirilloxanthin + 4 oxidized [2Fe-2S]-[ferredoxin] + 3 H2O [RHEA:33039] PMID:19136077
  2-oxospirilloxanthin + 4 reduced [2Fe-2S]-[ferredoxin] + 2 O2 + 4 H(+) => 2,2'-dioxospirilloxanthin + 4 oxidized [2Fe-2S]-[ferredoxin] + 3 H2O [RHEA:33035] PMID:19136077
  spheroidene + 2 reduced [2Fe-2S]-[ferredoxin] + O2 + 2 H(+) => 2-hydroxyspheroidene + 2 oxidized [2Fe-2S]-[ferredoxin] + H2O [RHEA:49328] PMID:19136077
  2-hydroxyspheroidene + 2 reduced [2Fe-2S]-[ferredoxin] + O2 + 2 H(+) => 2,2-dihydroxyspheroidene + 2 oxidized [2Fe-2S]-[ferredoxin] + H2O [RHEA:49332] PMID:19136077
  2,2-dihydroxyspheroidene => spheroiden-2-one + H2O [RHEA:49336] PMID:19136077
  spirilloxanthin + 2 reduced [2Fe-2S]-[ferredoxin] + O2 + 2 H(+) => 2-hydroxyspirilloxanthin + 2 oxidized [2Fe-2S]-[ferredoxin] + H2O [RHEA:49340] PMID:19136077
  2-hydroxyspirilloxanthin + 2 reduced [2Fe-2S]-[ferredoxin] + O2 + 2 H(+) => 2,2-dihydroxyspirilloxanthin + 2 oxidized [2Fe-2S]-[ferredoxin] + H2O [RHEA:49344] PMID:19136077
  2,2-dihydroxyspirilloxanthin => 2-oxospirilloxanthin + H2O [RHEA:49348] PMID:19136077
  2-oxospirilloxanthin + 2 reduced [2Fe-2S]-[ferredoxin] + O2 + 2 H(+) => 2'-hydroxy-2-oxospirilloxanthin + 2 oxidized [2Fe-2S]-[ferredoxin] + H2O [RHEA:49352] PMID:19136077
  2'-hydroxy-2-oxospirilloxanthin + 2 reduced [2Fe-2S]-[ferredoxin] + O2 + 2 H(+) => 2',2'-dihydroxy-2-oxospirilloxanthin + 2 oxidized [2Fe-2S]-[ferredoxin] + H2O [RHEA:49356] PMID:19136077
  2',2'-dihydroxy-2-oxospirilloxanthin => 2,2'-dioxospirilloxanthin + H2O [RHEA:49360] PMID:19136077
  Cofactors: heme
  Evidence for the pathway: curator inference (PMID:12664193, PMID:19136077)
